Pathway: CTP biosynthesis via de novo pathway
Organism: Methanospirillum hungatei JF-1 (strain ATCC 27890 / DSM 864 / NBRC 100397 / JF-1)

Class: Pyrimidine metabolism

Sub-pathway: UDP from UMP (UMPK route)
Step 1 of 1: Uridylate kinase, gene pyrH (Mhun_1051), UniProt Q2FR36, EC 2.7.4.22
  UMP + ATP = UDP + ADP [RHEA:24400]
  Regulation: Inhibited by UTP.
  Location: Cytoplasm
  Function: Catalyzes the reversible phosphorylation of UMP to UDP.
  Evidence for the pathway: by sequence model

Sub-pathway: CTP from UDP
Step 2 of 2: CTP synthase, gene pyrG (Mhun_2528), UniProt Q2FSE6, EC 6.3.4.2
  UTP + L-glutamine + ATP + H2O = CTP + L-glutamate + ADP + phosphate + 2 H(+) [RHEA:26426]
  L-glutamine + H2O = L-glutamate + NH4(+) [RHEA:15889]
  UTP + NH4(+) + ATP = CTP + ADP + phosphate + 2 H(+) [RHEA:16597]
  Regulation: Allosterically activated by GTP, when glutamine is the substrate; GTP has no effect on the reaction when ammonia is the substrate. The allosteric effector GTP functions by stabilizing the protein conformation that binds the tetrahedral intermediate(s) formed during glutamine hydrolysis. Inhibited by the product CTP, via allosteric rather than competitive inhibition.
  Evidence for the pathway: by sequence model
